# C5a-C5a:C6a+*-*+S2a:C8y+O5a-C8y+O5a
KEGG reaction class RC02860 (atom-type changes at the reaction centre, the different atoms and the matched atoms)

Substrate-product pairs
* Benzoyl-CoA / alpha-Oxo-benzeneacetic acid

Reactions
* alpha-Oxo-benzeneacetic acid + CoA + NAD+ <=> Benzoyl-CoA + CO2 + NADH + H+ (R02450)

Pathways
* Phenylalanine metabolism (rn00360)
* Metabolic pathways (rn01100)

Orthologs
* phenylglyoxylate dehydrogenase alpha subunit [EC:1.2.1.58] (K18355)
* phenylglyoxylate dehydrogenase beta subunit [EC:1.2.1.58] (K18356)
* phenylglyoxylate dehydrogenase gamma subunit [EC:1.2.1.58] (K18357)
* phenylglyoxylate dehydrogenase delta subunit [EC:1.2.1.58] (K18358)
* phenylglyoxylate dehydrogenase epsilon subunit [EC:1.2.1.58] (K18359)
